A pathway in Danio rerio.

Interactions:
- ITGB4 leads to itga6 (itga6a)
- ITGB4 leads to fynb
- ITGB4 leads to yes1
- fynb leads to ITGB4
- D leads to CLCA2
- si:ch211-223p8.6 (col17a1b) leads to DSP
- eif6 leads to eif6 (dashed line)
- frap1 (mtor) leads to zgc:64137 (eif4ebp1)
- zgc:64137 (eif4ebp1) leads to zgc:101581 (eif4eb)
- D -- D
- smad2 leads to smad2 (dashed line)
- smad3b leads to smad3b (dashed line)
- zgc:153713 leads to DKEY-40C11.1 (rtkna)
- rac1 (rac1a) leads to pak1
- LAMB3 leads to itga6 (itga6a)
- MMP7 leads to ITGB4
- D leads to ntn1a
- D -- zgc:153713
- D leads to PLEC1
- D leads to ptk2.1 (ptk2ab)
- D leads to erbb2
- PRKCD (prkcda) leads to itga6 (itga6a)
- LOC100149498 (prkcaa) leads to itga6 (itga6a)
- src leads to ptk2.1 (ptk2ab)
- tp73 leads to LOC100000720 (abl1)

Also drawn, without a connecting line: lama1; LAMA2; LAMA3; lama5; lamc1; lamb1 (lamb1a); LOC561356 (lamb2); pik3r2; pik3r3 (pik3r3b); LOC561737 (pik3ca); pik3cd; zgc:77033 (pik3cg); wu:fb92a07 (pik3cb)

Genes and proteins (56): smad3b, itga6a, lamc1, lamb1a, cdkn1a, erbin, pak1, prkcaa, lama2, shc1, eif6, src, vim, clca1, lamc2, pik3r2, pik3cd, LOC792354, itgb4, prkcda, pik3r1, fynb, ywhae1, ywhah, eif4eb, eif4ebp1, lamb2, lama3, rac1a, lama5, zgc:153713, mtor, cd151l, egfra, tp73, lama1, grb2b, rtkna, badb, col17a1b, ptk2ab, pik3r3b, erbb2, irs1, smad2, yes1, pik3ca, pik3cb, ntn1a, abl1, MET, pik3cg, ywhaz, dst, lamb3, ar

This is the pathway: Alpha 6 beta 4 integrin signaling
Danio rerio pathway, WikiPathways WP1329
This pathway was inferred from Homo sapiens pathway WP244(r21193)] with a 67% conversion rate.
Classified as: integrin mediated signaling pathway

NetPath 13:  IL-1 Signaling Pathway
NetPath is a collaborative project between PandeyLab at Johns Hopkins University and the Institute of Bioinformatics.  If you use this pathway, please cite the NetPath website until the pathway is published.

Diagram labels: Laminin 1; Laminin 2; Laminin 4; Laminin 5; Laminin 10; Laminin 11; Accession Number: NetPath 1; cellmap:1; Receptor; Ligand; Molecule in the pathway; Proteins in a complex interaction; Enzyme complex; Molecular Association; (Protein-protein interaction); CY->PM; Reaction through unknown mechanisms/molecules; Autophosphorylation; Acetylation; Deacetylation; Glycosylation; Methylation; Demethylation; CY->NU; Palmitoylation; Phosphorylation; Dephosphorylation; Proteolytic cleavage; Sumoylation; Desumoylation; Ubiquitination; Deubiquitination; Activation; Inhibition; Recruitment; Control; Translocation; Cytoplasm; Extracellular; Endosome; Endoplasmic reticulum; Golgi apparatus; Mitochondrion; Nucleus; Plasma membrane